Pyridoxine 5'-phosphate biosynthesis in Brucella abortus (strain 2308)

Class: Cofactor biosynthesis

Sub-pathway: pyridoxine 5'-phosphate from D-erythrose 4-phosphate
Step 5 of 5: Pyridoxine 5'-phosphate synthase, gene pdxJ (BAB1_1404), UniProt Q2YQM7, EC 2.6.99.2
  3-amino-2-oxopropyl phosphate + 1-deoxy-D-xylulose 5-phosphate = pyridoxine 5'-phosphate + phosphate + 2 H2O + H(+) [RHEA:15265]
  Location: Cytoplasm
  Evidence for the pathway: by sequence model
